One subsystem of Koduru2022 - Lactobacillus casei subsp. casei ATCC 393 (BioModels MODEL2210190001), a genome-scale metabolic model of Lacticaseibacillus casei: 9 reactions and 15 genes.

- ATP + 5-Phospho-alpha-D-ribose 1-diphosphate => Diphosphate + 1-(5-Phosphoribosyl)-ATP in the cytoplasm. ATP phosphoribosyltransferase (EC 2.4.2.17), encoded by COBRAProtein117 or COBRAProtein118.
- H2O + 1-(5-Phosphoribosyl)-ATP => H+ + Diphosphate + 1-(5-Phosphoribosyl)-AMP in the cytoplasm. phosphoribosyl-ATP pyrophosphatase (EC 3.6.1.31), encoded by COBRAProtein482.
- H2O + H+ + 1-(5-Phosphoribosyl)-AMP => 1-(5-Phosphoribosyl)-5-[(5-phosphoribosylamino)methylideneamino]imidazole-4-carboxamide in the cytoplasm. phosphoribosyl-AMP cyclohydrolase (EC 3.5.4.19), encoded by COBRAProtein480.
- 1-(5-Phosphoribosyl)-5-[(5-phosphoribosylamino)methylideneamino]imidazole-4-carboxamide <=> 5-[(5-phospho-1-deoxyribulos-1-ylamino)methylideneamino]-1-(5-phosphoribosyl)imidazole-4-carboxamide in the cytoplasm. 1-(5-phosphoribosyl)-5-[(5-phosphoribosylamino)methylideneamino)imidazole-4-carboxamide isomerase (EC 5.3.1.16), encoded by COBRAProtein486.
- L-Glutamine + 5-[(5-phospho-1-deoxyribulos-1-ylamino)methylideneamino]-1-(5-phosphoribosyl)imidazole-4-carboxamide => 5-Amino-1-(5-Phospho-D-ribosyl)imidazole-4-carboxamide + D-erythro-1-(Imidazol-4-yl)glycerol 3-phosphate + L-Glutamate + 2 H+ in the cytoplasm. Imidazole-glycerol-3-phosphate synthase (EC 4.1.3.-, 2.4.2.-), encoded by COBRAProtein355 and COBRAProtein356.
- L-Glutamate + 3-(Imidazol-4-yl)-2-oxopropyl phosphate => 2-Oxoglutarate + H+ + L-Histidinol phosphate in the cytoplasm. histidinol-phosphate transaminase (EC 2.6.1.9), encoded by COBRAProtein353 or COBRAProtein354.
- H2O + L-Histidinol phosphate => L-Histidinol + Phosphate in the cytoplasm. histidinol-phosphatase (EC 3.1.3.15), encoded by COBRAProtein344 or COBRAProtein345 or COBRAProtein342 or COBRAProtein343.
- H2O + L-Histidinol + 2 NAD+ => 3 H+ + L-Histidine + 2 NADH in the cytoplasm. histidinol dehydrogenase (EC 1.1.1.23), encoded by COBRAProtein341.
- N-Formimidoyl-L-glutamate + H2O => Formamide + L-Glutamate in the cytoplasm. N Formimino L glutamate formiminohydrolase (EC 3.5.3.8), encoded by COBRAProtein86.

Genes: COBRAProtein117, COBRAProtein118, COBRAProtein341, COBRAProtein344, COBRAProtein345, COBRAProtein342, COBRAProtein343, COBRAProtein353, COBRAProtein354, COBRAProtein355, COBRAProtein356, COBRAProtein480, COBRAProtein482, COBRAProtein486, COBRAProtein86

Subsystem: Histidine metabolism